Hoxc11 (MGI:MGI:96193)
GO-CAM causal activity model. Organism: Mus musculus.

Annotated activities:
- Hoxc11 acts causally upstream of or within proximal/distal pattern formation (occurs in hindlimb) [genetic interaction: PMID 12869760]
- Hoxc11 acts causally upstream of or within anterior/posterior pattern specification (occurs in sacral vertebra) [genetic interaction: PMID 12869760]
- Hoxc11 acts causally upstream of or within anterior/posterior pattern specification (occurs in pelvic girdle skeleton) [genetic interaction: PMID 12869760]
- Hoxc11 acts causally upstream of or within skeletal system development (results in development of S2 vertebra) [genetic interaction: PMID 12869760]
- Hoxc11 acts causally upstream of or within skeletal system development (results in development of S4 vertebra) [genetic interaction: PMID 12869760]
- Hoxc11 acts causally upstream of or within organ induction [genetic interaction: PMID 12050119]
- Hoxc11 acts causally upstream of or within proximal/distal pattern formation (occurs in forelimb) [genetic interaction: PMID 12869760]
- Hoxc11 acts causally upstream of or within metanephros development (results in development of metanephros) [genetic interaction: PMID 12050119]
- Hoxc11 acts causally upstream of or within skeletal system development (results in development of pelvic girdle skeleton) [genetic interaction: PMID 12869760]
- Hoxc11 acts causally upstream of or within embryonic digit morphogenesis [genetic interaction: PMID 12869760]
- Hoxc11 acts causally upstream of or within embryonic skeletal joint morphogenesis [genetic interaction: PMID 20978074]
- Hoxc11 acts causally upstream of or within skeletal system development (results in development of S1 vertebra) [genetic interaction: PMID 12869760]
- Hoxc11 acts causally upstream of or within skeletal system development (results in development of S3 vertebra) [genetic interaction: PMID 12869760]